A compound

Properties
Formula: C56H92O29
Exact mass: 1228.5724
Mol weight: 1229.31

Classification
Lipids > ST  Sterol lipids > ST01 Sterols > ST0108 Spirostanols and derivatives
Phytochemical compounds > Terpenoids > Steroids > Spirostan
Glycosides > O-glycosides > Saponins > Steroid

Name of this compound: Digitonin
KEGG compound C00765

Cross-references
CAS: 11024-24-1
PubChem: 4027
ChEBI: 27729
LIPIDMAPS: LMST01080003
KNApSAcK: C00003574
J-GLOBAL: J42.102B
